Numerous proteins that interact with core components of the NOD2 and MAPK signaling pathways were identified as regulators of IL-8 secretion
A Genome-wide Small Interfering RNA (siRNA) Screen Reveals Nuclear Factor-κB (NF-κB)-independent Regulators of NOD2-induced Interleukin-8 (IL-8) Secretion. Neil Warner, et al. J Biol Chem. 2014 Oct 10;289(41):28213-28224. PMC4192477, F2

Numerous proteins that interact with core components of the NOD2 and MAPK signaling pathways were identified as regulators of IL-8 secretion. Positive (red) or negative (blue) regulators of IL-8 secretion known to interact with core components of the NOD2 signaling pathway, as determined using STRING and/or BIOGRID PPI databases, are shown. NOD2, RIPK2, RELA, and the indicated MAPKs were selected as core components and are highlighted by large circles. Gray shading indicates genes whose knockdown did not significantly affect IL-8 protein levels. The knockdown of underlined genes affected both IL-8 secretion and NF-κB activation. Genes in boldface type were validated using independent siRNA pools. Normalized IL-8 data is included in supplemental Fig. S6.

Possible Homo sapiens genes, matched automatically to the figure's text: BSG, NOD2, AKAP13, MKNK1, ITCH, PLD2, RIPK2, CASP10, MAVS, AVPR2, CARD8, TLE1, PPP2R1A, CARD6, CAD, MAPK3, DUSP10, MAPK14, MYO1D, CCDC6, MYLK, RNF31, PPP2R1B, PTK2, UBE2D3, CDC25C, HDAC1, BRCA1, JDP2, DUSP1, PIN1, BTRC, PML, RELA, YWHAZ, SNAI1, NCF1, ATF2, TERT, USP31, SIRT5, ATM, RUVBL2, ELF4, SIN3A, ELF3, IRAK1BP1, CDK5RAP3, COMMD8, UBE2L3, TRIP4, COMMD9
